Organism: Chromohalobacter israelensis (strain ATCC BAA-138 / DSM 3043 / CIP 106854 / NCIMB 13768 / 1H11) (Chromohalobacter salexigens)

Sub-pathway: chorismate from D-erythrose 4-phosphate and phosphoenolpyruvate
Step 4 of 7: Shikimate dehydrogenase (NADP(+)), gene aroE (Csal_2862), UniProt Q1QTK0, EC 1.1.1.25
  shikimate + NADP(+) = 3-dehydroshikimate + NADPH + H(+) [RHEA:17737]
  Function: Involved in the biosynthesis of the chorismate, which leads to the biosynthesis of aromatic amino acids. Catalyzes the reversible NADPH linked reduction of 3-dehydroshikimate (DHSA) to yield shikimate (SA).
  Evidence for the pathway: by sequence model
Step 5 of 7: Shikimate kinase, gene aroK (Csal_0613), UniProt Q1QZY3, EC 2.7.1.71
  shikimate + ATP = 3-phosphoshikimate + ADP + H(+) [RHEA:13121]
  Cofactors: Mg(2+)
  Location: Cytoplasm
  Function: Catalyzes the specific phosphorylation of the 3-hydroxyl group of shikimic acid using ATP as a cosubstrate.
  Evidence for the pathway: by sequence model
Step 7 of 7: Chorismate synthase, gene aroC (Csal_2466), UniProt Q1QUP5, EC 4.2.3.5
  5-O-(1-carboxyvinyl)-3-phosphoshikimate = chorismate + phosphate [RHEA:21020]
  Cofactors: FMNH2
  Function: Catalyzes the anti-1,4-elimination of the C-3 phosphate and the C-6 proR hydrogen from 5-enolpyruvylshikimate-3-phosphate (EPSP) to yield chorismate, which is the branch point compound that serves as the starting substrate for the three terminal pathways of aromatic amino acid biosynthesis. This reaction introduces a second double bond into the aromatic ring system.
  Evidence for the pathway: by sequence model

Pathway: chorismate biosynthesis (metabolic intermediate biosynthesis) in Chromohalobacter israelensis (strain ATCC BAA-138 / DSM 3043 / CIP 106854 / NCIMB 13768 / 1H11) (Chromohalobacter salexigens).
